Diacylglyceryl-N,N,N-trimethylhomoserine (cpd19439) in ModelSEED biochemistry

formula C12H19NO7R2, charge 0; SMILES *C(=O)OCC(COCCC(C(=O)[O-])[N+](C)(C)C)OC(*)=O

Synonyms: DGTS

KEGG C18169

Formed in:
- 3 S-Adenosyl-L-methionine + Diacylglycerylhomoserine <=> 3 S-Adenosyl-homocysteine + 3 H+ + Diacylglyceryl-N,N,N-trimethylhomoserine (rxn15943)
- H2O + 4 S-Adenosyl-L-methionine + Glycerol-3-phosphate + 1.97 C <=> Phosphate + 2 CoA + 3 S-Adenosyl-homocysteine + Diacylglyceryl-N,N,N-trimethylhomoserine (rxn33929)